Bloodlinc, Hmnpu, Ctcf, Rad21, Smc3 mouse PMID:28636939
GO-CAM causal activity model. Organism: Mus musculus.

Activities:
1. activity of Bloodlinc [PMID 28636939]
   occurs in: erythroblast [PMID 28636939]
   is causally upstream of or within cell population proliferation [PMID 28636939]

2. activity of Bloodlinc [PMID 28636939]
   is causally upstream of or within erythrocyte differentiation [PMID 28636939]

3. activity of Hnrnpu [PMID 28636939]
   is causally upstream of or within erythrocyte differentiation [PMID 28636939]

4. activity of Bloodlinc [PMID 28636939]
   is causally upstream of or within erythrocyte enucleation [PMID 28636939]

5. activity of Bloodlinc [PMID 28636939]
   is causally upstream of or within gene expression [PMID 28636939]

6. transcription factor binding, enabled by Bloodlinc [PMID 28636939]

7. lncRNA binding, enabled by Hnrnpu [PMID 28636939]

8. protein binding, enabled by Bloodlinc [PMID 28636939]

9. cis-regulatory region sequence-specific DNA binding, enabled by Ctcf [PMID 28636939]

10. cis-regulatory region sequence-specific DNA binding, enabled by Rad21 [PMID 28636939]

11. cis-regulatory region sequence-specific DNA binding, enabled by Smc3 [PMID 28636939]
Other statements:
- Bloodlinc
- erythrocyte differentiation
- gene expression
- molecular_function

Gene products: Bloodlinc, Ctcf, Hnrnpu, Rad21, Smc3